Category: Hypogonadism
Organism: Homo sapiens
Source: DisGeNet, disease

Members (15):
1. CGB8, CYP17A1, CYP19A1, FSHB, GNRH1, GNRHR, LEP, LEPR, LHB, NR0B1, POLD1, PRL, SLC29A3, TAC3, TACR3